EC 1.5.1.6: formyltetrahydrofolate dehydrogenase

Other names: 10-formyltetrahydrofolate dehydrogenase
Class: Oxidoreductases (EC 1.-.-.-) > Acting on the CH-NH group of donors (EC 1.5.-.-) > With NAD(+) or NADP(+) as acceptor (EC 1.5.1.-)
Reaction catalysed:
- (6R)-10-formyltetrahydrofolate + NADP(+) + H2O = (6S)-5,6,7,8-tetrahydrofolate + CO2 + NADPH + H(+)
Rhea reactions: (6R)-10-formyltetrahydrofolate + NADP(+) + H2O = (6S)-5,6,7,8-tetrahydrofolate + CO2 + NADPH + H(+) (RHEA:10180)

Swiss-Prot proteins (8 in 6 organisms):
- Homo sapiens (Human): ALDH1L1 (O75891), ALDH1L2 (Q3SY69)
- Mus musculus (Mouse): Aldh1l1 (Q8R0Y6), Aldh1l2 (Q8K009)
- Pongo abelii (Sumatran orangutan) (Pongo pygmaeus abelii): ALDH1L1 (Q5RFM9)
- Rattus norvegicus (Rat): Aldh1l1 (P28037)
- Xenopus laevis (African clawed frog): aldh1l1 (Q6GNL7)
- Xenopus tropicalis (Western clawed frog) (Silurana tropicalis): aldh1l1 (Q63ZT8)
